N(6)-tetradecanoyl-L-lysyl-[protein] (cpd42874) in ModelSEED biochemistry

Formed in:
- Myristoyl-CoA + L-lysyl-[protein] <=> CoA + H+ + N(6)-tetradecanoyl-L-lysyl-[protein] (rxn54725)
- Myristoyl-ACP + L-lysyl-[protein] <=> H+ + ACP + N(6)-tetradecanoyl-L-lysyl-[protein] (rxn56958)
Consumed in:
- H2O + NAD + N(6)-tetradecanoyl-L-lysyl-[protein] <=> Nicotinamide + 2''-O-tetradecanoyl-ADP-D-ribose + L-lysyl-[protein] (rxn56948)